TFIIIB-Type 3 Promoter Selective Complex (TFIIIB-Type 3 Promoter Selective Complex [nucleoplasm])
Signalling relations curated in SPIKE. Organism: Homo sapiens.
Generated from Reactome TFIIIB_Type_3_Promoter_Selective_Complex__nucleoplasm_1

- Complex with members: BDP1, TBP, BRF2